Organism: Mus musculus

Receptors in cell-cell communication lists:
1. Fgfr4 (Fibroblast growth factor receptor 4): listed by Baccin 2020, Cain 2020, CellChatDB v2, CellTalkDB, ConnectomeDB2025, LIANA mouse consensus, NicheNet v1, Skelly 2018; FGF signalling; secreted signaling; inferred from the human pair; predicted; GrowthFactor; secreted ligand; curators' verdict: not expressed; PMID 4393358, 15621532, 16597617
2. Fgfr1 (Fibroblast growth factor receptor 1): listed by CellChatDB v2, CellTalkDB, ConnectomeDB2025, LIANA mouse consensus, NicheNet v1, OmniPath ligrecextra; FGF signalling; secreted signaling; predicted; stimulation; PMID 4393358, 23403721, 16597617, 15621532, 25772309, 31276493
3. Fgfr2 (Fibroblast growth factor receptor 2): listed by CellChatDB v2, CellTalkDB, ConnectomeDB2025, LIANA mouse consensus, NicheNet v1; FGF signalling; secreted signaling; predicted; PMID 4393358, 23112089, 16597617, 15621532
4. Fgfr3 (Fibroblast growth factor receptor 3): listed by CellChatDB v2, CellTalkDB, ConnectomeDB2025, LIANA mouse consensus, NicheNet v1; FGF signalling; secreted signaling; inferred from the human pair; predicted; PMID 4393358, 16597617, 15621532
5. A0A0J9YUX1: listed by OmniPath ligrecextra; stimulation; PMID 25772309, 16597617
6. A0A0R4IZY3: listed by OmniPath ligrecextra; stimulation; PMID 25772309, 15621532, 16597617
7. E9QK53: listed by OmniPath ligrecextra; stimulation; PMID 25772309, 15621532, 16597617
8. Pik3cb (Phosphatidylinositol 4,5-bisphosphate 3-kinase catalytic subunit beta isoform): listed by NicheNet v1; predicted

Ligand: Fgf20
Protein name: Fibroblast growth factor 20